nt5c2l1 (ZFIN:ZDB-GENE-031006-8)
GO-CAM causal activity model. Organism: Danio rerio.

Annotated activities:
- nt5c2l1 acts causally upstream of or within cellular response to xenobiotic stimulus [PMID 18618001]